RHEA:33359: a 1-acyl-sn-glycero-3-phosphocholine + (9Z)-octadecenoyl-CoA = a 1-acyl-2-(9Z)-octadecenoyl-sn-glycero-3-phosphocholine + CoA

Participants:
- a 1-acyl-sn-glycero-3-phosphocholine [1-O-acyl-sn-glycero-3-phosphocholine]: CHEBI:58168; formula C9H19NO7PR, charge 0; SMILES [1*]C(=O)OC[C@@H](O)COP(=O)([O-])OCC[N+](C)(C)C
- (9Z)-octadecenoyl-CoA [oleoyl-CoA(4−)]: CHEBI:57387; formula C39H64N7O17P3S, charge -4; SMILES CCCCCCCC/C=C\CCCCCCCC(=O)SCCNC(=O)CCNC(=O)[C@H](O)C(C)(C)COP(=O)([O-])OP(=O)([O-])OC[C@H]1O[C@@H](n2cnc3c(N)ncnc32)[C@H](O)[C@@H]1OP(=O)([O-])[O-]
- a 1-acyl-2-(9Z)-octadecenoyl-sn-glycero-3-phosphocholine [1-acyl-2-oleoyl-sn-glycero-3-phosphocholine betaine]: CHEBI:58293; formula C27H51NO8PR, charge 0; SMILES *C(=O)OC[C@H](COP(=O)([O-])OCC[N+](C)(C)C)OC(=O)CCCCCCC/C=C\CCCCCCCC
- CoA [coenzyme A(4−)]: CHEBI:57287; formula C21H32N7O16P3S, charge -4; SMILES CC(C)(COP(=O)([O-])OP(=O)([O-])OC[C@H]1O[C@@H](n2cnc3c(N)ncnc32)[C@H](O)[C@@H]1OP(=O)([O-])[O-])[C@@H](O)C(=O)NCCC(=O)NCCS
Reaction SMILES (left to right): [1*]C(=O)OC[C@@H](O)COP(=O)([O-])OCC[N+](C)(C)C.CCCCCCCC/C=C\CCCCCCCC(=O)SCCNC(=O)CCNC(=O)[C@H](O)C(C)(C)COP(=O)([O-])OP(=O)([O-])OC[C@H]1O[C@@H](N2C=NC3=C2N=CN=C3N)[C@H](O)[C@@H]1OP(=O)([O-])[O-]>>*C(=O)OC[C@H](COP(=O)([O-])OCC[N+](C)(C)C)OC(=O)CCCCCCC/C=C\CCCCCCCC.CC(C)(COP(=O)([O-])OP(=O)([O-])OC[C@H]1O[C@@H](N2C=NC3=C2N=CN=C3N)[C@H](O)[C@@H]1OP(=O)([O-])[O-])[C@@H](O)C(=O)NCCC(=O)NCCS
Status: approved, chemically balanced.
Gene Ontology function: GO:0047184 1-acylglycerophosphocholine O-acyltransferase activity
Specific form of: a 1-acyl-sn-glycero-3-phosphocholine + an acyl-CoA = a 1,2-diacyl-sn-glycero-3-phosphocholine + CoA (RHEA:12937)
General form of 3 reaction(s):
- 1-hexadecanoyl-sn-glycero-3-phosphocholine + (9Z)-octadecenoyl-CoA = 1-hexadecanoyl-2-(9Z-octadecenoyl)-sn-glycero-3-phosphocholine + CoA (RHEA:35991)
- 1-(9Z-octadecenoyl)-sn-glycero-3-phosphocholine + (9Z)-octadecenoyl-CoA = 1,2-di-(9Z-octadecenoyl)-sn-glycero-3-phosphocholine + CoA (RHEA:37387)
- 1-octadecanoyl-sn-glycero-3-phosphocholine + (9Z)-octadecenoyl-CoA = 1-octadecanoyl-2-(9Z-octadecenoyl)-sn-glycero-3-phosphocholine + CoA (RHEA:37519)

Enzymes curated in Swiss-Prot (2 proteins, 2 organisms):
- Homo sapiens (Human): LPCAT4, Lysophospholipid acyltransferase LPCAT4 (Q643R3; physiological direction left-to-right; experimental; PMID:18458083)
- Mus musculus (Mouse): Lpcat4, Lysophospholipid acyltransferase LPCAT4 (Q6NVG1; physiological direction left-to-right; experimental; PMID:18156367)

Literature: PMID:15588229, PMID:18458083
